MNXR120431: reaction in the MetaNetX namespace

Reaction: UDP (MNXM1102128) + isovitexin 2''-O-beta-D-glucosyl 7-O-galactoside (MNXM168039) + H(+) (MNXM1) = UDP-alpha-D-galactose (MNXM1104754) + 2''-O-(beta-D-glucosyl)isovitexin (MNXM61368)
Mass and charge balanced.
Compounds:
- UDP (MNXM1102128; chebi:58223), C9H11N2O12P2, charge -3, SMILES O=C1C=CN([C@@H]2O[C@H](COP(=O)([O-])OP(=O)([O-])[O-])[C@@H](O)[C@H]2O)C(=O)N1
- isovitexin 2''-O-beta-D-glucosyl 7-O-galactoside (MNXM168039; chebi:167532), C33H40O20, charge 0, SMILES O=C1C=C(C2=CC=C(O)C=C2)OC2=C1C(O)=C([C@@H]1O[C@H](CO)[C@@H](O)[C@H](O)[C@H]1O[C@@H]1O[C@H](CO)[C@@H](O)[C@H](O)[C@H]1O)C(O[C@H]1O[C@H](CO)[C@H](O)[C@H](O)[C@H]1O)=C2
- H(+) (MNXM1; mnx:PROTON), H, charge 1, SMILES [H+]
- UDP-alpha-D-galactose (MNXM1104754; chebi:66914), C15H22N2O17P2, charge -2, SMILES O=C1C=CN([C@@H]2O[C@H](COP(=O)([O-])OP(=O)([O-])O[C@H]3O[C@H](CO)[C@H](O)[C@H](O)[C@H]3O)[C@@H](O)[C@H]2O)C(=O)N1
- 2''-O-(beta-D-glucosyl)isovitexin (MNXM61368; chebi:75432), C27H30O15, charge 0, SMILES O=C1C=C(C2=CC=C(O)C=C2)OC2=CC(O)=C([C@@H]3O[C@H](CO)[C@@H](O)[C@H](O)[C@H]3O[C@@H]3O[C@H](CO)[C@@H](O)[C@H](O)[C@H]3O)C(O)=C12
EC numbers: 2.4.1

The same reaction in each source database:
- MetaCyc RXN-16845: isovitexin 2''-O-beta-D-glucoside + UDP-alpha-D-galactose => isovitexin 2''-O-beta-D-glucosyl 7-O-galactoside + UDP
- ModelSEED rxn44799: Isovitexin 2''-O-beta-D-glucoside + UDP-D-galactopyranose = UDP + isovitexin 2''-O-beta-D-glucosyl 7-O-galactoside
